Text mining of the figure suggests these Homo sapiens genes: VHL, EPO, MTOR

Caption: The mechanism of tumor cell genesis induced by hypoxia inducible factor (HIF). When oxygen is sufficient and Fe2+ and α-ketoglutarate (α-KG) are existing, hypoxia-inducible factors (HIF) are hydroxylated by prolyl hydroxylase domain (PHD) protein and then bind to pVHL, where they are ubiquitinated and degraded in the proteasome. The inactivation of VHL gene and hypoxic microenvironment in renal cancer cells induce the accumulation of HIF-1α in large amounts, and HIF-1α and HIF-1β combine to form heterodimer, which further stimulates the activation of signal transduction pathways of vascular endothelial growth factor (VEGF), insulin-like growth factor-2 (IGF-2), erythropoietin (EPO) and rapamycin (mTOR) and promoted the further development of tumor
Paper: Rationale for immune checkpoint inhibitors plus targeted therapy for advanced renal cell carcinoma. Siwei Yang, et al. Heliyon. 2024 Apr 15;10(7). PMC11016731, F2
Pathway figure: Mechanism of tumor cell genesis induced by hypoxia inducible factor (HIF)
